Pde6c (MGI:MGI:105956)
Organism: Mus musculus
Type: Gene Ontology causal activity model

Annotated activities:
- Pde6c acts causally upstream of or within phototransduction, visible light (occurs in cone retinal bipolar cell) [PMID 16723493]
- Pde6c acts causally upstream of or within retinal cone cell development (results in development of retina) [PMID 21052544]
- Pde6c acts causally upstream of or within visual perception [PMID 22937111]
- Pde6c acts causally upstream of or within sensory perception of light stimulus [PMID 16723493]